LPS lipid A biosynthesis in Geotalea daltonii (strain DSM 22248 / JCM 15807 / FRC-32) (Geobacter daltonii)

Class: Bacterial outer membrane biogenesis

Member: Bifunctional protein GlmU, gene glmU (Geob_3683), UniProt B9M701, EC 2.7.7.23, 2.3.1.157
  alpha-D-glucosamine 1-phosphate + acetyl-CoA = N-acetyl-alpha-D-glucosamine 1-phosphate + CoA + H(+) [RHEA:13725]
  N-acetyl-alpha-D-glucosamine 1-phosphate + UTP + H(+) = UDP-N-acetyl-alpha-D-glucosamine + diphosphate [RHEA:13509]
  Cofactors: Mg(2+)
  Location: Cytoplasm
  Function: Catalyzes the last two sequential reactions in the de novo biosynthetic pathway for UDP-N-acetylglucosamine (UDP-GlcNAc). The C-terminal domain catalyzes the transfer of acetyl group from acetyl coenzyme A to glucosamine-1-phosphate (GlcN-1-P) to produce N-acetylglucosamine-1-phosphate (GlcNAc-1-P), which is converted into UDP-GlcNAc by the transfer of uridine 5-monophosphate (from uridine 5-triphosphate), a reaction catalyzed by the N-terminal domain.
  Evidence for the pathway: by sequence model
Member: UDP-3-O-acylglucosamine N-acyltransferase, gene lpxD (Geob_2099), UniProt B9M8V8, EC 2.3.1.191
  a UDP-3-O-[(3R)-3-hydroxyacyl]-alpha-D-glucosamine + a (3R)-hydroxyacyl-[ACP] = a UDP-2-N,3-O-bis[(3R)-3-hydroxyacyl]-alpha-D-glucosamine + holo-[ACP] + H(+) [RHEA:53836]
  Function: Catalyzes the N-acylation of UDP-3-O-acylglucosamine using 3-hydroxyacyl-ACP as the acyl donor. Is involved in the biosynthesis of lipid A, a phosphorylated glycolipid that anchors the lipopolysaccharide to the outer membrane of the cell.
  Evidence for the pathway: by sequence model
